Organism: Homo sapiens
Source: HGNC, mainclass

Members (2):
HNF4A, HNF4G

Category: Hepatocyte nuclear factor 4 family